superpathway of phosphatidic acid and phospholipid biosynthesis
Organism: Saccharomyces cerevisiae S288C
Type: Gene Ontology causal activity model
Gene products: CDS1, CHO1, CHO2, CKI1, CPT1, CRD1, ECT1, EKI1, EPT1, GEP4, OPI3, PCT1, PGS1, PIS1, PSD1, PSD2

Steps, upstream to downstream:
1. phosphatidate cytidylyltransferase activity, enabled by CDS1 [GO_REF:0000123]
   hydron + 1,2-diacyl-sn-glycerol 3-phosphate + CTP(4-) => CDP-diacylglycerol + diphosphoric acid [GO_REF:0000123]
   occurs in: cytosol [GO_REF:0000123]
   part of: phospholipid biosynthetic process [GO_REF:0000123]
   provides input for step 8 (PIS1 CDP-diacylglycerol-inositol 3-phosphatidyltransferase activity) [GO_REF:0000123]; step 5 (PGS1 CDP-diacylglycerol-glycerol-3-phosphate 3-phosphatidyltransferase activity) [GO_REF:0000123]; step 2 (CHO1 CDP-diacylglycerol-serine O-phosphatidyltransferase activity) [GO_REF:0000123]
2. CDP-diacylglycerol-serine O-phosphatidyltransferase activity, enabled by CHO1 [GO_REF:0000123]
   CDP-diacylglycerol + L-serine zwitterion => 3-sn-phosphatidyl-L-serine + hydron + cytidine 5'-monophosphate(2-) [GO_REF:0000123]
   occurs in: cytosol [GO_REF:0000123]
   part of: phospholipid biosynthetic process [GO_REF:0000123]
   provides input for step 4 (PSD2 phosphatidylserine decarboxylase activity) [GO_REF:0000123]; step 3 (PSD1 phosphatidylserine decarboxylase activity) [GO_REF:0000123]
3. phosphatidylserine decarboxylase activity, enabled by PSD1 [GO_REF:0000123]
   3-sn-phosphatidyl-L-serine + hydron => phosphatidylethanolamine + carbon dioxide [GO_REF:0000123]
   occurs in: mitochondrion [GO_REF:0000123]
   part of: phospholipid biosynthetic process [GO_REF:0000123]
   provides input for step 14 (CHO2 phosphatidylethanolamine N-methyltransferase activity) [GO_REF:0000123]
4. phosphatidylserine decarboxylase activity, enabled by PSD2 [GO_REF:0000123]
   3-sn-phosphatidyl-L-serine + hydron => phosphatidylethanolamine + carbon dioxide [GO_REF:0000123]
   occurs in: cytosol [GO_REF:0000123]
   part of: phospholipid biosynthetic process [GO_REF:0000123]
   provides input for step 14 (CHO2 phosphatidylethanolamine N-methyltransferase activity) [GO_REF:0000123]
5. CDP-diacylglycerol-glycerol-3-phosphate 3-phosphatidyltransferase activity, enabled by PGS1 [GO_REF:0000123]
   CDP-diacylglycerol + sn-glycerol 3-phosphate(2-) => hydron + 1-(3-sn-phosphatidyl)-sn-glycerol 3-phosphate + cytidine 5'-monophosphate(2-) [GO_REF:0000123]
   occurs in: mitochondrion [GO_REF:0000123]
   part of: phospholipid biosynthetic process [GO_REF:0000123]
   provides input for step 6 (GEP4 phosphatidylglycerophosphatase activity) [GO_REF:0000123]
6. phosphatidylglycerophosphatase activity, enabled by GEP4 [PMID 20485265]
   water + 1-(3-sn-phosphatidyl)-sn-glycerol 3-phosphate => hydrogenphosphate + 1,2-diacyl-sn-glycero-3-phospho-(1'-sn-glycerol)(1-) [GO_REF:0000123]
   occurs in: cytosol [GO_REF:0000123]
   part of: phospholipid biosynthetic process [GO_REF:0000123]
   provides input for step 7 (CRD1 cardiolipin synthase (CMP-forming) activity) [GO_REF:0000123]
7. cardiolipin synthase (CMP-forming) activity, enabled by CRD1 [GO_REF:0000123]
   1,2-diacyl-sn-glycero-3-phospho-(1'-sn-glycerol)(1-) => glycerol + cardiolipin(2-) [GO_REF:0000123]
   occurs in: mitochondrion [GO_REF:0000123]
   part of: phospholipid biosynthetic process [GO_REF:0000123]
8. CDP-diacylglycerol-inositol 3-phosphatidyltransferase activity, enabled by PIS1 [GO_REF:0000123]
   myo-inositol + CDP-diacylglycerol => hydron + 1-phosphatidyl-1D-myo-inositol + cytidine 5'-monophosphate(2-) [GO_REF:0000123]
   occurs in: cytosol [GO_REF:0000123]
   part of: phospholipid biosynthetic process [GO_REF:0000123]
9. choline kinase activity, enabled by CKI1 [GO_REF:0000123]
   choline + ATP(4-) => hydron + choline phosphate(1-) + ADP(3-) [GO_REF:0000123]
   occurs in: cytosol [GO_REF:0000123]
   part of: phospholipid biosynthetic process [GO_REF:0000123]
   provides input for step 10 (PCT1 choline-phosphate cytidylyltransferase activity) [GO_REF:0000123]
10. choline-phosphate cytidylyltransferase activity, enabled by PCT1 [GO_REF:0000123]
   hydron + choline phosphate(1-) + CTP(4-) => diphosphoric acid + CDP-choline(1-) [GO_REF:0000123]
   occurs in: cytosol [GO_REF:0000123]
   part of: phospholipid biosynthetic process [GO_REF:0000123]
   provides input for step 19 (CPT1 diacylglycerol cholinephosphotransferase activity) [GO_REF:0000123]
11. ethanolamine kinase activity, enabled by EKI1 [GO_REF:0000123]
   ATP(4-) + ethanolaminium(1+) => hydron + ADP(3-) + O-phosphonatoethanaminium(1-) [GO_REF:0000123]
   occurs in: cytosol [GO_REF:0000123]
   part of: phospholipid biosynthetic process [GO_REF:0000123]
   provides input for step 12 (ECT1 ethanolamine-phosphate cytidylyltransferase activity) [GO_REF:0000123]
12. ethanolamine-phosphate cytidylyltransferase activity, enabled by ECT1 [GO_REF:0000123]
   hydron + CTP(4-) + O-phosphonatoethanaminium(1-) => diphosphoric acid + CDP-ethanolamine(1-) [GO_REF:0000123]
   occurs in: cytosol [GO_REF:0000123]
   part of: phospholipid biosynthetic process [GO_REF:0000123]
   provides input for step 13 (EPT1 ethanolaminephosphotransferase activity) [GO_REF:0000123]
13. ethanolaminephosphotransferase activity, enabled by EPT1 [GO_REF:0000123]
   1,2-diacyl-sn-glycerol + CDP-ethanolamine(1-) => hydron + phosphatidylethanolamine + cytidine 5'-monophosphate(2-) [GO_REF:0000123]
   occurs in: cytosol [GO_REF:0000123]
   part of: phospholipid biosynthetic process [GO_REF:0000123]
   provides input for step 14 (CHO2 phosphatidylethanolamine N-methyltransferase activity) [GO_REF:0000123]
14. phosphatidylethanolamine N-methyltransferase activity, enabled by CHO2 [GO_REF:0000123]
   phosphatidylethanolamine + S-adenosyl-L-methionine zwitterion => hydron + phosphatidyl-N-methylethanolamine + S-adenosyl-L-homocysteine zwitterion [GO_REF:0000123]
   occurs in: cytosol [GO_REF:0000123]
   part of: phospholipid biosynthetic process [GO_REF:0000123]
   provides input for step 15 (CDP-ethanolamine(1-)) [GO_REF:0000123]
15. CDP-ethanolamine(1-)
16. phosphatidyl-N-methylethanolamine N-methyltransferase activity, enabled by OPI3 [GO_REF:0000123]
   phosphatidyl-N-methylethanolamine + S-adenosyl-L-methionine zwitterion => hydron + phosphatidyl-N,N-dimethylethanolamine + S-adenosyl-L-homocysteine zwitterion [GO_REF:0000123]
   occurs in: cytosol [GO_REF:0000123]
   part of: phospholipid biosynthetic process [GO_REF:0000123]
   provides input for step 18 (OPI3 phosphatidyl-N-methylethanolamine N-methyltransferase activity) [GO_REF:0000123]; step 17 (OPI3 activity) [GO_REF:0000123]
17. activity of OPI3 [GO_REF:0000123]
   phosphatidyl-N,N-dimethylethanolamine + S-adenosyl-L-methionine zwitterion => hydron + 1,2-diacyl-sn-glycero-3-phosphocholine(1+) + S-adenosyl-L-homocysteine zwitterion + phosphatidylcholine [GO_REF:0000123]
   occurs in: cytosol [GO_REF:0000123]
   part of: phospholipid biosynthetic process [GO_REF:0000123]
18. phosphatidyl-N-methylethanolamine N-methyltransferase activity, enabled by OPI3 [GO_REF:0000123]
   phosphatidyl-N,N-dimethylethanolamine + S-adenosyl-L-methionine zwitterion => 1,2-diacyl-sn-glycero-3-phosphocholine(1+) + S-adenosyl-L-homocysteine zwitterion + phosphatidylcholine [GO_REF:0000123]
   occurs in: cytosol [GO_REF:0000123]
   part of: phospholipid biosynthetic process [GO_REF:0000123]
19. diacylglycerol cholinephosphotransferase activity, enabled by CPT1 [GO_REF:0000123]
   1,2-diacyl-sn-glycerol + CDP-choline(1-) + phosphatidylcholine => hydron + 1,2-diacyl-sn-glycero-3-phosphocholine(1+) + cytidine 5'-monophosphate(2-) [GO_REF:0000123]
   occurs in: cytosol [GO_REF:0000123]
   part of: phospholipid biosynthetic process [GO_REF:0000123]